MNXR172448: reaction in the MetaNetX namespace

Reaction: didemethylasterriquinone D = 2 indole-3-pyruvate
Not balanced or not checked.
Compounds:
- didemethylasterriquinone D (MNXM1100722; chebi:192553), C22H13N2O4, charge -1, SMILES O=C1C(O)=C(C2=CNC3=CC=CC=C32)C(=O)C([O-])=C1C1=CNC2=CC=CC=C21
- indole-3-pyruvate (MNXM315; chebi:17640), C11H8NO3, charge -1, SMILES O=C([O-])C(=O)CC1=CNC2=C1C=CC=C2
EC numbers: 2.3.1

The same reaction in each source database:
- SABIO-RK 14608: 2 Indolepyruvate = Didemethylasterriquinone D
